Elevated FAM83A expression in pancreatic cancers is driven by a MEK/ERK-JUNB-driven feed-forward signalling loop
A FAM83A Positive Feed-back Loop Drives Survival and Tumorigenicity of Pancreatic Ductal Adenocarcinomas. Neetha Parameswaran, et al. Sci Rep. 2019;9:13396. PMC6746704, F8

Elevated FAM83A expression in pancreatic cancers is driven by a MEK/ERK-JUNB-driven feed-forward signalling loop. The oncogene FAM83A promotes activation of pro-survival MEK-ERK signalling pathway that regulates transcription of JUNB which feeds forward to maintain elevated expression of FAM83A in turn promoting pancreatic cancer growth, survival and tumorigenicity. Disruption of the MEK-FAM83A positive loop will serve as a tumour-specific therapeutic target in KRAS-dependent and independent pancreatic cancers.

Possible Homo sapiens genes, matched automatically to the figure's text: KRAS, SACK1A, BID, FOSB, EGR1, JUNB
Possible Mus musculus genes, matched automatically to the figure's text: Kras, Sack1a, Bid, Fosb, Egr1, Junb
